Relations of Homo sapiens DMTN in Comparative Toxicogenomics Database, through Pathway Commons
This database curates links between chemicals and genes. Its gene-to-gene pairs are inferred by rule, often only because both genes are linked to the same chemical, so the cited papers may not show a direct effect.

DMTN has its expression controlled by TGFB1 [PMID 30165855].
DMTN has its state changed by ABCB1 [PMID 25728017, 28903495]; ALAD [PMID 16341691, 19515364, 20510440, 28903495, 30025905, 30081045]; ALDH2 [PMID 28212632, 28903495]; BACH1 [PMID 28903495, 36096218]; GCLM [PMID 25728017, 28903495]; GSTT1 [PMID 25728017, 28903495]; HECTD4 [PMID 28212632, 28903495]; MT2A [PMID 22005883, 28903495]; MYL2 [PMID 28212632, 28903495]; SLC11A2 [PMID 25483413, 28903495]; SLC4A7 [PMID 17687451, 28903495]; STIM1 [PMID 24953315, 28903495]; TRPC1 [PMID 24953315, 28903495]; VDR [PMID 19515364, 20692022, 23433214, 28903495].
DMTN is affected by 17beta-estradiol [PMID 30165855]; 3,3',5,5'-tetrabromobisphenol A [PMID 33476716]; CGP 52608 [PMID 28238834]; N(alpha)-methyl-L-tryptophan [PMID 31054353]; aflatoxin B1 [PMID 27153756, 30157460]; atrazine [PMID 22378314]; benzo[a]pyrene [PMID 27901495]; bisphenol A [PMID 30903817]; butanal [PMID 26079696]; cadmium atom [PMID 35301059]; caffeine [PMID 35688186]; cinnamaldehyde [PMID 19524605]; cyclosporin A [PMID 25562108]; diazinon [PMID 22964155]; doxorubicin [PMID 29803840]; lead(0) [PMID 28903495]; paracetamol [PMID 29067470, 33387578]; silicon dioxide [PMID 25895662]; sunitinib [PMID 31533062]; urethane [PMID 28818685]; valproic acid [PMID 29154799].
DMTN is in a complex with RORA.